COQ4 (SGD:S000002612)
Organism: Saccharomyces cerevisiae S288C
Type: Gene Ontology causal activity model

Annotated activities:
- COQ4 acts in ubiquinone biosynthetic process [PMID 9266513]
- COQ4 has no recorded molecular function [GO_REF:0000015]
Other statements:
- COQ4 (located in mitochondrial inner membrane) [PMID 11469793]
- COQ4 (located in mitochondrion) [PMID 24769239]